Pathway figure: Molecular signaling cascades which normally control mTORC1 activity and may become dysregulated in B-cell lymphomas leading to aberrant mTORC1 signaling activation
Paper: The Role of mTOR Inhibitors for the Treatment of B-Cell Lymphomas. Pinelopi Argyriou, et al. Adv Hematol. 2012;2012:435342. PMC3124126, F1
Text mining of the figure suggests these Homo sapiens genes: PTEN, PDK1, TSC1, TSC2, RHEB

Caption: Molecular signaling cascades which normally control mTORC1 activity and may become dysregulated in B-cell lymphomas leading to aberrant mTORC1 signaling activation. The figure also demonstrates the functions of mTORC1 and mTORC2. (a) PI3K/Akt pathway: upon activation PI3K most possibly induces mTORC2 complex stimulation and also promotes the translocation of Akt and PDK1 to the cell membrane, where Akt becomes activated by PDK1 and mTORC2. Then, Akt activates mTORC1 by way of two mechanisms: (1) indirectly through downregulation of the inhibitory effect of the TSC1-TSC2 complex on Rheb protein and (2) directly through phosphorylation of PRAS40 (proline-rich Akt substrate of 40 kilodaltons), which is a component of the mTORC1 complex. The tumor suppressor phosphatases PTEN and SHIP oppose PI3K-mediated Akt activation. (b) RAF/MEK/ERK pathway: once activated this pathway triggers mTORC1 activity indirectly through inactivation of the TSC1-TSC2 complex by ERK and RSK (ribosomal S6 kinase, 90 kDa). The RAF/MEK/ERK pathway also directly activates mTORC1 through excitatory phosphorylation of raptor, a component of the mTORC1 complex, by RSK. (c) p38 is suggested to induce mTORC1 activity by acting downstream of or in parallel to Rheb. (d) PLD/phosphatidic acid (PA) pathway: upon activation PLD hydrolyzes phosphatidylcholine (PTDC) to generate choline (CHOL) and PA. Subsequently, PA activates mTORC1 by an unknown mechanism. (e) LKB1/AMP-dependent protein kinase (AMPK) pathway: the tumor suppressor kinase LKB1 activates AMP-dependent protein kinase (AMPK). AMPK, in turn, inhibits mTORC1 through activation of the TSC1-TSC2 complex and direct inhibitory phosphorylation of raptor.
